Relations of Homo sapiens DEDD in Comparative Toxicogenomics Database, through Pathway Commons

DEDD is affected by (+)-catechin [PMID 24763279]; 2-naphthylamine [PMID 18247414]; FR900359 [PMID 37730182]; N(alpha)-methyl-L-tryptophan [PMID 31054353]; Nicotine [PMID 18247414]; Rosiglitazone [PMID 17639046]; Selenium [PMID 19244175]; Vitamin E [PMID 19244175]; aflatoxin B1 [PMID 27153756]; amiodarone [PMID 19774075]; atrazine [PMID 22378314]; benzo[a]pyrene [PMID 18247414, 22228805]; dicrotophos [PMID 28302478]; doxorubicin [PMID 29803840]; irinotecan [PMID 18927307]; naphthoquinone [PMID 23811387]; paclitaxel [PMID 15000894]; silicon dioxide [PMID 25351596]; valproic acid [PMID 25979313, 29154799].